# Axelopran sulfate (USAN)
KEGG drug D10690

[Properties]
* Formula: C26H39N3O4. H2SO4
* Exact mass: 555.2614
* Mol weight: 555.69

[Efficacy]
* Laxative, Opioid receptor antagonist

[Targets]
* OPRM1

[Classification]
* Target-based classification of drugs > G Protein-coupled receptors > Rhodopsin family > Opioid > OPRM1

[Comment]
* Treatment of opioid-induced constipation
* Chemical structure group: DG01857

[Cross-references]
* CAS: 949904-50-1
* PubChem: 254741651
